MNXR153212: cardiolipin synthase (periplasmic, n-C16:0)

Reaction: 2 Phosphatidylglycerol dihexadecanoyl = cardiolipin tetrahexadecanoyl + glycerol
Not balanced or not checked.
Compounds:
- Phosphatidylglycerol dihexadecanoyl (MNXM734043; seedM:cpd15538)
- cardiolipin tetrahexadecanoyl (MNXM736427; seedM:cpd15428)
- glycerol (MNXM89612; chebi:17754), C3H8O3, charge 0, SMILES OCC(O)CO

The same reaction in each source database:
- ModelSEED rxn08229 (cardiolipin synthase (periplasmic, n-C16:0); CLPNS160pp; cardiolipin synthase (n-C16:0)): 2 Phosphatidylglycerol dihexadecanoyl = Glycerol + cardiolipin tetrahexadecanoyl
